Reaction: Epoxybergamottin <=> 6',7'-Dihydroxybergamottin
KEGG reaction R12883

Equation
Epoxybergamottin <=> 6',7'-Dihydroxybergamottin

Compounds
Epoxybergamottin (C22153, C21H22O5)
6',7'-Dihydroxybergamottin (C22156, C21H24O6)
